MetaCyc pathway: lutein biosynthesis

4 reactions in ModelSEED biochemistry, ordered through shared intermediates.

1. rxn04771 | carotenoid beta-end group lyase (decyclizing) | delta-Carotene => alpha-Carotene | EC 5.5.1.-, 5.5.1.19
2. rxn24123 | RXN-5961.c | NADPH + O2 + H+ + alpha-Carotene => H2O + NADP + Zeinoxanthin | EC 1.14.13.129, 1.14.99.-
3. rxn24124 | zeinoxanthin epsilon-monooxygenase | NADPH + O2 + H+ + Zeinoxanthin => H2O + NADP + Lutein | EC 1.14.99.45
4. rxn42299 | unnamed reaction | O2 + Zeinoxanthin + Reduced flavin <=> H2O + H+ + Lutein + Flavin

Classes: C40 Carotenoid Biosynthesis; Tetraterpenoid Biosynthesis; Carotenoid Biosynthesis; Terpenoid Biosynthesis; Secondary Metabolite Biosynthesis

Contained in: superpathway of carotenoid biosynthesis in plants